Target: MED15
Organism: Homo sapiens
Identifier: Q96RN5
Protein name: Mediator of RNA polymerase II transcription subunit 15

Regulation collected from pathway and interaction resources:
1. TRIM11 (E3 ubiquitin-protein ligase TRIM11) inhibits MED15 [HPRD, SPIKE, Wang; PMID 16904669]
2. AR (Androgen receptor) regulates transcription of MED15 [HTRIdb; PMID 20610535]
3. FOXP3 (Forkhead box protein P3) regulates transcription of MED15 [HTRIdb; PMID 20554955]
4. Binding partners, no direction known: ATP5F1C [HPRD, SPIKE; PMID 16169070, 16713569]; ATXN1 [HPRD, SPIKE; PMID 16713569]; CDK19 [HINT, SPIKE; PMID 32707033, 33961781, 17145710]; FHL3 [HPRD, SPIKE; PMID 16189514, 16713569]; MED10 [HINT, SPIKE; PMID 15175163, 24882805, 33961781, 17145710]; MED14 [HINT, SPIKE; PMID 24882805, 33707221, 33958484, 35271311, 36201575, 17145710]; MED19 [HINT, SPIKE; PMID 15175163, 21729782, 33961781, 35271311, 17145710]; MED26 [HINT, SPIKE; PMID 15175163, 21729782, 17145710]; MED29 [HINT, SPIKE; PMID 15175163, 33707221, 33958484, 33961781, 35271311, 36201575, 17145710]; MED9 [HINT, SPIKE; PMID 15175163, 35271311, 17145710]; MLLT6 [HPRD, SPIKE; PMID 16189514, 16713569]; PLSCR1 [HPRD, SPIKE; PMID 16189514, 16713569]; SMAD2 [HPRD, SPIKE; PMID 12167862]; SMAD3 [HPRD, SPIKE; PMID 12167862]; SMAD4 [DOMINO, SPIKE; PMID 12167862]; SREBF1 [DIP, HINT, IntAct, Lit-BM-17; PMID 16799563, 10235267, 11834832, 20534441]; UBC [HPRD, SPIKE; PMID 16904669]; WWTR1 [NetPath, SPIKE; PMID 18568018]

Intercellular roles and location: intracellular
NetPath pathways: Transforming growth factor beta (TGF-beta) receptor